Ortholog: cystatin-SN
KEGG ortholog K13897
Symbol: CST1

Pathways:
  Salivary secretion (map04970)

Genes in model organisms:
  Homo sapiens (human): CST1
